Reaction: NADP+ + L-Pipecolate <-> H+ + NADPH + delta1-Piperideine-2-carboxylate (SABIO-RK)

Azospirillum brasilense: pyrroline-2-carboxylate reductase (EC 1.5.1.1).
  NADP+ + L-Pipecolate => H+ + delta1-Piperideine-2-carboxylate + NADPH; rate law Michaelis-Menten; recombinant; pH 10.5, 30 °C; concentration(L-Pipecolate) 0 to 0.01 M, concentration(NADP+) 0.0015 M, kcat 2.5 ± 0.2333 s^-1, kcat/Km(L-Pipecolate) 383.3 ± 20 M^-1 s^-1, Km(L-Pipecolate) 0.00654 ± 0.00096 M
Azospirillum brasilense: pyrroline-2-carboxylate reductase (EC 1.5.1.1), lhpI (V5YW53). Source: Identification and characterization of trans-3-hydroxy-l-proline dehydratase and Δ(1)-pyrroline-2-carboxylate reductase involved in trans-3-hydroxy-l-proline metabolism of bacteria (PMID 24649405).
  H+ + NADPH + delta1-Piperideine-2-carboxylate => NADP+ + L-Pipecolate; rate law Michaelis-Menten; recombinant; pH 6.5, 30 °C; concentration(NADPH) 0.00015 M, concentration(delta1-Piperideine-2-carboxylate) 0 to 0.01 M, kcat 165.8 ± 10.17 s^-1, Km(delta1-Piperideine-2-carboxylate) 0.000474 ± 5e-05 M, kcat/Km(delta1-Piperideine-2-carboxylate) 3.517e+05 ± 1.683e+04 M^-1 s^-1
Colwellia psychrerythraea: 1-pyrroline-2-carboxylate reductase [NAD(P)H] (EC 1.5.1.49).
  delta1-Piperideine-2-carboxylate + H+ + NADPH => NADP+ + L-Pipecolate; rate law Michaelis-Menten; recombinant; pH 6.5, 30 °C; concentration(NADPH) 0.00015 M, concentration(delta1-Piperideine-2-carboxylate) 0 to 0.01 M, kcat/Km(delta1-Piperideine-2-carboxylate) 190 ± 3.333 M^-1 s^-1, Km(delta1-Piperideine-2-carboxylate) 0.00726 ± 0.00122 M, kcat 1.382 ± 0.2283 s^-1
Colwellia psychrerythraea: 1-pyrroline-2-carboxylate reductase [NAD(P)H] (EC 1.5.1.49), lhpI (Q485R8). Source: Identification and characterization of trans-3-hydroxy-l-proline dehydratase and Δ(1)-pyrroline-2-carboxylate reductase involved in trans-3-hydroxy-l-proline metabolism of bacteria (PMID 24649405).
  NADP+ + L-Pipecolate => delta1-Piperideine-2-carboxylate + H+ + NADPH; rate law Michaelis-Menten; recombinant; pH 10.5, 30 °C; kcat/Km(L-Pipecolate) 0.2667 ± 0.01667 M^-1 s^-1, concentration(L-Pipecolate) 0 to 0.01 M, Km(L-Pipecolate) 0.0801 ± 0.0028 M, kcat 0.02133 ± 0.0006667 s^-1, concentration(NADP+) 0.0015 M
Pseudomonas aeruginosa: Delta1-piperideine-2-carboxylate reductase (EC 1.5.1.21).
  NADP+ + L-Pipecolate => NADPH + delta1-Piperideine-2-carboxylate + H+; rate law Michaelis-Menten; recombinant; pH 10, 30 °C; concentration(L-Pipecolate) 0 to 0.01 M, kcat 2.25 ± 0.2333 s^-1, kcat/Km(L-Pipecolate) 64.67 ± 0.8333 M^-1 s^-1, Km(L-Pipecolate) 0.0348 ± 0.004 M, concentration(NADP+) 0.0015 M
Pseudomonas aeruginosa: Delta1-piperideine-2-carboxylate reductase (EC 1.5.1.21), lhpD (Q9I492). Source: Identification and characterization of trans-3-hydroxy-l-proline dehydratase and Δ(1)-pyrroline-2-carboxylate reductase involved in trans-3-hydroxy-l-proline metabolism of bacteria (PMID 24649405).
  NADPH + delta1-Piperideine-2-carboxylate + H+ => NADP+ + L-Pipecolate; rate law Michaelis-Menten; recombinant; pH 7, 30 °C; concentration(NADPH) 0.00015 M, kcat 35.33 ± 4.833 s^-1, Km(delta1-Piperideine-2-carboxylate) 0.00157 ± 0.0003 M, concentration(delta1-Piperideine-2-carboxylate) 0 to 0.01 M, kcat/Km(delta1-Piperideine-2-carboxylate) 2.25e+04 ± 1133 M^-1 s^-1